Reaction: spermidine + glutathione = glutathionylspermidine + H2O
Mass and charge balanced.
Compounds:
- spermidine (MNXM124; chebi:57834), C7H22N3, charge 3, SMILES [NH3+]CCCC[NH2+]CCC[NH3+]
- glutathione (MNXM490899; chebi:57925), C10H16N3O6S, charge -1, SMILES [NH3+][C@@H](CCC(=O)N[C@@H](CS)C(=O)NCC(=O)[O-])C(=O)[O-]
- glutathionylspermidine (MNXM1371114; chebi:57835), C17H36N6O5S, charge 2, SMILES [NH3+]CCCC[NH2+]CCCNC(=O)CNC(=O)[C@H](CS)NC(=O)CC[C@H]([NH3+])C(=O)[O-]
- H2O (WATER; mnx:WATER), H2O, charge 0, SMILES [H]O[H]

The same reaction in each source database:
- BiGG: Reduced glutathione + Spermidine = Glutathionylspermidine + H2O H2O
- KEGG: Glutathionylspermidine + H2O <=> Glutathione + Spermidine
- Rhea: glutathionylspermidine + H2O = spermidine + glutathione
- SABIO-RK: H2O + Glutathionylspermidine = Reduced glutathione + Spermidine
- ModelSEED: H2O + Glutathionylspermidine = GSH + Spermidine
- VMH: Water + Glutathionylspermidine => Reduced glutathione + Spermidine

Names: Glutathionylspermidine amidase; gamma-L-glutamyl-L-cysteinyl-glycine:spermidine amidase; R01918; gamma-L-Glutamyl-L-cysteinyl-glycine:spermidine amidase; glutathionylspermidine amidase; glutathionylspermidine amidohydrolase (spermidine-forming)
EC numbers: 3.5.1.-; 3.5.1.78 (glutathionylspermidine amidase)
Source identifiers: BiGG GSPMDA, KEGG R01918, Rhea 17173, SABIO-RK 1972, ModelSEED rxn01404, VMH GSPMDA
MetaNetX MNXR197702
